MNXR104604: Stearidonic acid exchange

Reaction: (6Z,9Z,12Z,15Z)-octadecatetraenoate (MNXM5608) [side 1] = (6Z,9Z,12Z,15Z)-octadecatetraenoate (MNXM5608) [side 2]
Mass and charge balanced. Transport between compartments.
EC numbers: 4.C.1.1.5; 4.C.1.1.8

The same reaction in each source database:
- BiGG EX_strdnc_e (Stearidonic acid exchange): Stearidonic acid C18:4, n-3 [model boundary] = Stearidonic acid C18:4, n-3 [extracellular]
- BiGG STRDNCt (Fatty acid transport via diffusion): Stearidonic acid C18:4, n-3 [cytosol] = Stearidonic acid C18:4, n-3 [extracellular]
- BiGG r0983 (Solute carrier family 27 (fatty acid transporter), member 5): Stearidonic acid C18:4, n-3 [endoplasmic reticulum] = Stearidonic acid C18:4, n-3 [lysosome]
- BiGG r0984 (Solute carrier family 27 (fatty acid transporter), member 5): Stearidonic acid C18:4, n-3 [cytosol] = Stearidonic acid C18:4, n-3 [lysosome]
- VMH STRDNCt: stearidonic acid C18:4, n-3 [extracellular] => stearidonic acid C18:4, n-3 [cytosol]
- VMH r0983: stearidonic acid C18:4, n-3 [lysosome] => stearidonic acid C18:4, n-3 [endoplasmic reticulum]
- VMH r0984: stearidonic acid C18:4, n-3 [lysosome] => stearidonic acid C18:4, n-3 [cytosol]
